MNXR205408: reaction in the MetaNetX namespace

Reaction: (S)-carnitine (MNXM1105736) + (9Z)-eicosenoyl-CoA (MNXM744567) = Eicosenoylcarnitine(11) (MNXM1560539) + CoA (MNXM727276)
Mass and charge balanced.
Compounds:
- (S)-carnitine (MNXM1105736; chebi:11060), C7H15NO3, charge 0, SMILES C[N+](C)(C)C[C@@H](O)CC(=O)[O-]
- (9Z)-eicosenoyl-CoA (MNXM744567; chebi:232891), C41H68N7O17P3S, charge -4, SMILES CCCCCCCCCC/C=C\CCCCCCCC(=O)SCCNC(=O)CCNC(=O)[C@H](O)C(C)(C)COP(=O)([O-])OP(=O)([O-])OC[C@H]1O[C@@H](N2C=NC3=C2N=CN=C3N)[C@H](O)[C@@H]1OP(=O)([O-])[O-]
- Eicosenoylcarnitine(11) (MNXM1560539; vmhM:M01775), C27H51NO4, charge 0, SMILES CCCCCCCCC=CCCCCCCCCCC(=O)OC(CC(=O)[O-])C[N+](C)(C)C
- CoA (MNXM727276; chebi:57287), C21H32N7O16P3S, charge -4, SMILES CC(C)(COP(=O)([O-])OP(=O)([O-])OC[C@H]1O[C@@H](N2C=NC3=C2N=CN=C3N)[C@H](O)[C@@H]1OP(=O)([O-])[O-])[C@@H](O)C(=O)NCCC(=O)NCCS

The same reaction in each source database:
- VMH HMR_2687: L-Carnitine + 9Z-Eicosenoyl Coenzyme A => Coenzyme A + Eicosenoylcarnitine(11)
- VMH HMR_2689: L-Carnitine + 9Z-Eicosenoyl Coenzyme A => Coenzyme A + Eicosenoylcarnitine(11)
- VMH HMR_2842: L-Carnitine + 9Z-Eicosenoyl Coenzyme A => Coenzyme A + Eicosenoylcarnitine(11)
